Pathway: propanoyl-CoA degradation
Organism: Cereibacter sphaeroides (strain ATCC 17023 / DSM 158 / JCM 6121 / CCUG 31486 / LMG 2827 / NBRC 12203 / NCIMB 8253 / ATH 2.4.1.) (Rhodobacter sphaeroides)

Class: Metabolic intermediate metabolism

Sub-pathway: succinyl-CoA from propanoyl-CoA
Step 1 of 3: Propionyl-CoA carboxylase beta chain, gene pccB (RHOS4_07730), UniProt Q3J4E3, EC 6.4.1.3
  propanoyl-CoA + hydrogencarbonate + ATP = (S)-methylmalonyl-CoA + ADP + phosphate + H(+) [RHEA:23720] PMID:26170412
  Evidence for the pathway: curator inference (PMID:26170412)
Step 3 of 3: Methylmalonyl-CoA mutase, gene mcm (RHOS4_07790), UniProt Q3J4D7, EC 5.4.99.2
  (R)-methylmalonyl-CoA => succinyl-CoA [RHEA:22888] PMID:18819910
  Cofactors: adenosylcob(III)alamin
  Function: Radical enzyme that catalyzes the transformation of (2R)-methylmalonyl-CoA to succinyl-CoA. Is involved in the ethylmalonyl-CoA pathway for acetyl-CoA assimilation required for R.sphaeroides growth on acetate as sole carbon source.
  Evidence for the pathway: curator inference (PMID:18819910)
